Organism: Homo sapiens
Source: HGNC, mainclass

Members (5):
1. TAFA1, TAFA2, TAFA3, TAFA4, TAFA5

Category: TAFA chemokine like family